Pathway figure: Sites of action of curcumin on cancer cells
Paper: Curcumin inhibits the side population (SP) phenotype of the rat C6 glioma cell line: Towards targeting of cancer stem cells with phytochemicals. Dunne Fong, et al. Cancer Lett. ;293(1):65-72. PMC2862867, F4
Possible Homo sapiens genes, matched automatically to the figure's text: EGFR, ABCG2, VCAM1, BCL2, MT-CO2

Caption: Sites of action of curcumin on cancer cells. Curcumin acts on multiple cellular targets involved in tumor initiation, promotion and progression. In anti-oxidation, curcumin scavenges free radicals. ROS, reactive oxygen species; RNS, reactive nitrogen species. In carcinogen detoxification, curcumin induces phase II enzymes. GST, glutathione S-transferase; HO1, heme oxygenase 1. In multi-drug resistance, curcumin inhibits ABC transporters. ABCG2, breast cancer resistance protein; Mdr 1, P-glycoprotein. Curcumin acts on cell signaling pathways. EGF, epidermal growth factor; TGFβ1, transforming growth factor β1; EGFR, epidermal growth factor receptor; PI3K, phosphoinositide 3-kinase; Akt, protein kinase B; MAPK, mitogen-activated protein kinase. Curcumin modulates transcription factor activities. AP1, activating protein 1; NFκB, nuclear factor kappa B; PPARγ, peroxisome proliferator-activated receptor γ; Nrf2, nuclear factor erythroid 2-related factor 2. Curcumin is antiinflammatory. IL-6, interleukin-6; TNFα, tumor necrosis factor α; COX2, cyclooxygenase-2; iNOS, inducible nitric oxide synthase. Curcumin induces apoptosis. Bcl2, B-cell lymphoma protein 2; Caspase, cysteine-aspartic acid protease. Curcumin modulates the cell cycle and cell adhesion. VCAM1, vascular cell adhesion molecule 1. Curcumin inhibits angiogenesis and metastasis. VEGF, vascular endothelial growth factor; MMP, matrix metalloproteinase. Curcumin effect is shown as up- or down-regulation. Only major targets and selected examples are presented. For simplicity and clarity purposes, pathway interactions and crosstalks are ignored. However, intracellular (nuclear, cytosolic, mitrochondrial, plasma membrane) and extracellular (secreted, cell-cell interaction, cell migration) localizations of molecular targets are illustrated in the schematic diagram.
